Caption: Regulatory network related to the anthocyanin biosynthesis pathway. (A) Connection network between regulatory genes and metabolites involved in anthocyanin biosynthesis. Purple circles represent transcription factors, light-purple triangle represent plant hormones related genes, green round rectangle represent the metabolites. The size of the cells represented the log2FC (gene or compounds). (B) Regulatory network between transcription factors and structural genes responsible for anthocyanin biosynthesis. Purple circles represent transcription factors, light-purple circles represent structural genes involved in the biosynthesis of anthocyanin pathway.
Paper: Integrated Transcriptomic and Metabolomic Analysis Reveal the Underlying Mechanism of Anthocyanin Biosynthesis in Toona sinensis Leaves. Jing Xu, et al. Int J Mol Sci. 2023 Oct;24(20). PMC10607221, F5
Pathway figure: Regulatory network related to the anthocyanin biosynthesis pathway
